EREG-EGFR-PI3K signaling pathway
KEGG network element N00282, Homo sapiens
Type: Reference

Definition
EREG -> EGFR -> PI3K -> PIP3 -> AKT -> MTOR -> S6K

Steps
(1) EREG activates EGFR.
(2) EGFR activates PI3K (PIK3CA, PIK3CB, PIK3CD).
(3) PI3K leads to PIP3 (Phosphatidylinositol-3, 4, 5-trisphosphate).
(4) PIP3 activates AKT (AKT1, AKT2, AKT3).
(5) AKT activates MTOR.
(6) MTOR activates S6K (RPS6KB1, RPS6KB2).

Metabolites
- Phosphatidylinositol-3,4,5-trisphosphate (C05981)

Genes
- EREG; epiregulin (GeneID 2069)
- EGFR; epidermal growth factor receptor (GeneID 1956)
- PIK3CA; phosphatidylinositol-4,5-bisphosphate 3-kinase catalytic subunit alpha (GeneID 5290)
- PIK3CB; phosphatidylinositol-4,5-bisphosphate 3-kinase catalytic subunit beta (GeneID 5291)
- PIK3CD; phosphatidylinositol-4,5-bisphosphate 3-kinase catalytic subunit delta (GeneID 5293)
- AKT1; AKT serine/threonine kinase 1 (GeneID 207)
- AKT2; AKT serine/threonine kinase 2 (GeneID 208)
- AKT3; AKT serine/threonine kinase 3 (GeneID 10000)
- MTOR; mechanistic target of rapamycin kinase (GeneID 2475)
- RPS6KB1; ribosomal protein S6 kinase B1 (GeneID 6198)
- RPS6KB2; ribosomal protein S6 kinase B2 (GeneID 6199)

Network maps
- Colorectal cancer (nt06260)
- PI3K signaling (cancer) (nt06214)

Pathways
- PI3K-Akt signaling pathway (hsa04151)

References
- Marmor MD et al. Signal transduction and oncogenesis by ErbB/HER receptors. Int J Radiat Oncol Biol Phys 58:903-13 (2004) doi:10.1016/j.ijrobp.2003.06.002
- Scaltriti M and Baselga J. The epidermal growth factor receptor pathway: a model for targeted therapy. Clin Cancer Res 12:5268-72 (2006) doi:10.1158/1078-0432.CCR-05-1554
